# Fur regulon

Organism: Bacteroides fragilis NCTC 9343
Source: RegPrecise 3
Regulator type: Transcription factor
Regulation mode: repressor
Size: 2 genes in 1 operons
Method: comparative genomics reconstruction; positions are relative to the first gene's start codon

Regulated operons:
Operon feoB-BF1354
  Site: ATTTAAAAACAATCTAAAT at -78 (score 6.4)
  feoB (BF1353): Ferrous iron transport protein B
  BF1354: hypothetical protein

Biological process: Iron homeostasis
Effector: Iron ion, (Fe2+)
Regulator family: FUR
Regulator locus tag: BF3244
Regulog: Fur - Bacteroidaceae
